Caption: The flavoenzyme tryptophan 2-monooxygenase (TMO) from Pseudomonas savastanoi catalyzes the oxidative decarboxylation of L-tryptophan () in the first step of a two-step biosynthetic pathway for the plant hormone indoleacetic acid (–). The kinetic mechanism of TMO has been determined with its fastest substrate L-tryptophan (), and can be divided into two half-reactions (). The reductive half-reaction involves cleavage of the α-CH bond of the amino acid (AA) and transfer of a hydride equivalent to the FAD to form the enzyme-bound imino acid. This is identical to the reaction of the flavoprotein L-amino acid oxidases and similar to the general reaction of flavoprotein amine oxidases. In the oxidative half-reaction of TMO, the reduced cofactor reacts with oxygen to produce hydrogen peroxide (). Decarboxylation of the imine acid to the amide is thought to occur through the reaction of the hydrogen peroxide with the imino acid still bound to the enzyme (pathway a), analogously to the mechanism proposed by Lockridge et al. () for the decarboxylation of pyruvate by lactate oxidase. Although indoleacetamide is the only product of tryptophan turnover by wild-type TMO, amino acid oxidation can be uncoupled from decarboxylation to yield a keto acid in mutant enzymes (pathway b) (, ).
Paper: Mechanistic Studies of the Flavoenzyme Tryptophan 2-Monooxygenase: Deuterium and 15N Kinetic Isotope Effects on Alanine Oxidation by an L-Amino Acid Oxidase. Erik C. Ralph, et al. Biochemistry. ;45(51):15844-15852. PMC1994567, SF2
Pathway figure: The flavoenzyme tryptophan 2-monooxygenase (TMO) from Pseudomonas savastanoi catalyzes the oxidative decarboxylation of L-tryptophan () in the first step of a two-step biosynthetic pathway for the plant hormone indoleacetic acid (–)
